Possible Homo sapiens genes, matched automatically to the figure's text: SMAD4, SMAD2, SMAD3
Possible Mus musculus genes, matched automatically to the figure's text: Smad4, Smad2, Smad3

Caption: The conversion into myofibroblasts from quiescent fibroblast involves mechanical and paracrine activation of profibrotic pathways. The upper part of the figure represents the transcriptional readout of the YAP/TAZ nuclear translocation, which is dependent on nuclear straining and opening of the nuclear pores []. Negative regulation of the pathway is exerted by components of the hippo-kinase pathway (LATS) that phosphorylate YAP and mediate its degradation []. The lower part of the panel represents the signaling cascade converging onto miR-21, a classical target of the transforming growth factor-beta (TGF-β)/Smad pathway []. The convergence of ‘mechano-paracrine’ pathways affecting the phenotype of profibrotic cells appears to be a new way to integrate signal transduction modalities once considered separated into the control of gene expression and chromatin structure.
Paper: Cell-Based Mechanosensation, Epigenetics, and Non-Coding RNAs in Progression of Cardiac Fibrosis. Silvia Ferrari, et al. Int J Mol Sci. 2020 Jan;21(1):28. PMC6982012, F2
Pathway figure: Conversion into myofibroblasts from quiescent fibroblast involves mechanical and paracrine activation of profibrotic pathways
